N-Substituted-Aminoacyl-tRNA (cpd27606) in ModelSEED biochemistry

formula C30H36N12O22P3R3, charge -2; SMILES *[NH2+]C(*)C(=O)O[C@@H]1[C@H](O)[C@@H](COP(=O)([O-])O[C@H]2[C@@H](O)[C@H](n3ccc(N)nc3=O)O[C@@H]2COP(=O)([O-])O[C@H]2[C@@H](O)[C@H](n3ccc(N)nc3=O)O[C@@H]2COP(=O)([O-])O*)O[C@H]1n1cnc2c(N)ncnc21

Synonyms: an N-modified aminoacyl-[tRNA]

MetaCyc N-Substituted-Aminoacyl-tRNA

Consumed in:
- H2O + N-Substituted-Aminoacyl-tRNA <=> N-Substituted-Amino-Acids + tRNA-Holder (rxn19162, EC 3.1.1.29)
- H2O + N-Substituted-Aminoacyl-tRNA <=> N-Substituted-Amino-Acids + Some-tRNA (rxn27707, EC 3.1.1.29)
- H2O + N-Substituted-Aminoacyl-tRNA <=> N-Substituted-Amino-Acids + tRNAs (rxn45920)